Protein lipidation in cell signaling and diseases: function, regulation and therapeutic opportunities
Protein lipidation in cell signaling and diseases: function, regulation and therapeutic opportunities. Baoen Chen, et al. Cell Chem Biol. 2018 Jul 19;25(7):817-831. PMC6054547, F4

The Hippo pathway transcription factor TEAD is autopalmitoylated. Autopalmitoylation of TEAD may be regulated by intracellular concentration of palmitoyl-CoA, which is controlled by fatty acid metabolism. Palmitoylation of TEAD is required for its association with YAP and the regulation of transcriptional output of Hippo signaling.
